Prostaglandin I2 + H2O <=> 6-Keto-prostaglandin F1alpha
KEGG reaction R03521

Equation
Prostaglandin I2 + H2O <=> 6-Keto-prostaglandin F1alpha

Compounds
  H2O (C00001, H2O)
  Prostaglandin I2 (C01312, C20H32O5)
  6-Keto-prostaglandin F1alpha (C05961, C20H34O6)

Substrate-product pairs
  Prostaglandin I2 / 6-Keto-prostaglandin F1alpha (RC01871)

Pathways
  Arachidonic acid metabolism (map00590)
  Metabolic pathways (map01100)

Comment
  multi-step reaction
  non-enzymatic
